Relations of Homo sapiens RPS9P4 in Comparative Toxicogenomics Database, through Pathway Commons

RPS9P4 is affected by chloropicrin [PMID 26352163].